Organism: Mus musculus
Source: TRRUST v2
Content: regulatory links found by sentence-based text mining and checked by hand

Activated targets (18):
- Acp5 (acid phosphatase 5, tartrate resistant): PMID 11481336, 14962802, 17105730
- Best1 (bestrophin 1): PMID 14982938
- Cd40 (CD40 antigen): PMID 14962802
- Cdkn1a (cyclin dependent kinase inhibitor 1A): PMID 15716956
- Clcn7 (chloride channel, voltage-sensitive 7): PMID 17105730
- Dcstamp (dendrocyte expressed seven transmembrane protein): PMID 23980096
- Dct (dopachrome tautomerase): PMID 14706856
- Fos (Fos proto-oncogene, AP-1 transcription factor subunit): PMID 14737107
- Gpr143 (G protein-coupled receptor 143): PMID 15254223
- Itga4 (integrin alpha 4): PMID 23243277
- Ngfr (nerve growth factor receptor (TNFR superfamily, member 16)): PMID 9326226
- Ostm1 (osteopetrosis associated transmembrane protein 1): PMID 17105730
- Pax4 (paired box 4): PMID 23610061
- Pax6 (paired box 6): PMID 23610061, 15166150
- Pik3r1 (phosphoinositide-3-kinase regulatory subunit 1): PMID 21791431
- Slc2a2 (solute carrier family 2 (facilitated glucose transporter), member 2): PMID 23610061
- Slc45a2 (solute carrier family 45, member 2): PMID 12128226
- Trpm1 (transient receptor potential cation channel, subfamily M, member 1): PMID 14744763

Repressed targets (4):
- Dkk3 (dickkopf WNT signaling pathway inhibitor 3): PMID 22792072
- Fgf15 (fibroblast growth factor 15): PMID 22792072
- Irf4 (interferon regulatory factor 4): PMID 15226356
- Sdc1 (syndecan 1): PMID 15226356

Targets, direction not stated (6):
- Met (met proto-oncogene, receptor tyrosine kinase): PMID 17371876
- Tyrp1 (tyrosinase-related protein 1): PMID 9593634
- Tyr (tyrosinase): PMID 10587587, 8707852, 9593634
- Pmel (premelanosome protein): PMID 14643677
- Tbx2 (T-box 2): PMID 10770922
- Ctsk (cathepsin K): PMID 17105730

Transcription factor: Mitf (melanogenesis associated transcription factor)
